(2-boronoethyl)-cysteine
Bos taurus, Comparative Toxicogenomics Database, MeSH C425062

Interactions in context:
- (2-boronoethyl)-cysteine inhibits the reaction [[AGT protein modified form results in increased expression of ARG1 protein] inhibits the reaction [[Ionomycin results in increased activity of NOS2 protein] which results in increased chemical synthesis of Nitric Oxide]] (PMID 21289285)
